# yufM

Organism: Bacillus subtilis 168
Source: DBTBS 4.1

Genes
Genes Synonyms Direction Genome position Function COG ID
yufM malR, frlM + 3238751..3239458 COG4565KT

Operon evidence: Genome analysis
Reference: Oudega B, et al. (1997), Genbank Z93937

Promoters

No Data

Terminator

Terminator sequence Absolute position Position from stop codon Free energy [kcal/mol] Downstream of
GAAAACGCACTGCTTGCTTTGAGCAGTGCGTTTTTCTGTCATATC
     >>>>>>>>>>     <<<<<<<<<<
3239464..3239488
6..30
-19.6
yufM
